Organism: Shewanella baltica (strain OS223)

Sub-pathway: S-adenosyl-L-methionine from L-methionine
Step 1 of 1: S-adenosylmethionine synthase, gene metK (Sbal223_3466), UniProt B8E5U7, EC 2.5.1.6
  L-methionine + ATP + H2O = S-adenosyl-L-methionine + phosphate + diphosphate [RHEA:21080]
  Cofactors: Mg(2+), K(+)
  Location: Cytoplasm
  Evidence for the pathway: by sequence model

Pathway: S-adenosyl-L-methionine biosynthesis (amino-acid biosynthesis) in Shewanella baltica (strain OS223).
